EC 1.1.1.4: (R,R)-butanediol dehydrogenase (BRENDA) (part 3 of 5)
Reaction: (R,R)-butane-2,3-diol + NAD+ = (R)-acetoin + NADH + H+

kcat:
- 0.5 s-1 for acetoin (cosubstrate NADPH, pH 7.0, temperature not specified in the publication); Escherichia coli [Liang 2017]
- 1.4 s-1 for acetoin (cosubstrate NADH, pH 7.0, temperature not specified in the publication); Escherichia coli [Liang 2017]
- 10.03 s-1 for acetaldehyde (recombinant enzyme, pH 7.0, 30°C, with NADH, from strain B); Saccharomyces cerevisiae [Kuang 2020]
- 10.27 s-1 for NAD+ (with (2R,3R)-butane-2,3-diol as cosubstrate, at pH 6.5 and 55°C); Rhodococcus erythropolis [Yu 2015]
- 10.38 s-1 for (3R,3S)-butane-2,3-diol (enzyme GldA, at pH 9.0 and 30°C); Klebsiella pneumoniae [Wang 2014]
- 10.51 s-1 for glycerol (enzyme DhaD, at pH 9.0 and 30°C); Klebsiella pneumoniae [Wang 2014]
- 110 s-1 for (R)-acetoin (mutant S199G, pH 7.5, 25°C); Clostridium autoethanogenum [Maddock 2015]
- 145 s-1 for acetoin (pH 7.5, 25°C); Clostridium autoethanogenum [Koepke 2014]
- 15.33 s-1 for meso-butane-2,3-diol (enzyme GldA, at pH 9.0 and 30°C); Klebsiella pneumoniae [Wang 2014]
- 150 s-1 for (R)-acetoin (wild-type, pH 7.5, 25°C); Clostridium autoethanogenum [Maddock 2015]
- 18.88 s-1 for glycerol (enzyme GldA, at pH 9.0 and 30°C); Klebsiella pneumoniae [Wang 2014]
- 2-8 s-1 for 2-butanone (mutant S199W, pH 7.5, 25°C); Clostridium autoethanogenum [Maddock 2015]
- 2.1 s-1 for (2R,3R)-2,3-butanediol (pH 7.5, 25°C); Clostridium autoethanogenum [Koepke 2014]
- 23 s-1 for 2-butanone (mutant S199C, pH 7.5, 25°C); Clostridium autoethanogenum [Maddock 2015]
- 230 s-1 for (R)-acetoin (mutant S199A, pH 7.5, 25°C); Clostridium autoethanogenum [Maddock 2015]
- 3-6 s-1 for acetone (mutant S199C, pH 7.5, 25°C); Clostridium autoethanogenum [Maddock 2015]
- 3.68 s-1 for (3R,3S)-butane-2,3-diol (enzyme DhaD, at pH 9.0 and 30°C); Klebsiella pneumoniae [Wang 2014]
- 3.82 s-1 for (2R,3R)-butane-2,3-diol (enzyme GldA, at pH 9.0 and 30°C); Klebsiella pneumoniae [Wang 2014]
- 32 s-1 for NADPH (mutant S199R, pH 7.5, 25°C); Clostridium autoethanogenum [Maddock 2015]
- 37 s-1 for 2-butanone (wild-type, pH 7.5, 25°C); Clostridium autoethanogenum [Maddock 2015]
- 37.32 s-1 for glycolaldehyde (recombinant enzyme, pH 7.0, 30°C, with NADH, from strain Y); Saccharomyces cerevisiae [Kuang 2020]
- 4.28 s-1 for (2R,3R)-butane-2,3-diol (at pH 6.5 and 55°C); Rhodococcus erythropolis [Yu 2015]
- 4.67 s-1 for meso-butane-2,3-diol (enzyme DhaD, at pH 9.0 and 30°C); Klebsiella pneumoniae [Wang 2014]
- 40 s-1 for 2-butanone (mutant S199G, pH 7.5, 25°C); Clostridium autoethanogenum [Maddock 2015]
- 41 s-1 for (R)-acetoin (mutant S199C, pH 7.5, 25°C); Clostridium autoethanogenum [Maddock 2015]
- 44 s-1 for Butanone (pH 7.5, 25°C); Clostridium autoethanogenum [Koepke 2014]
- 46 s-1 for 2-butanone (mutant S199A, pH 7.5, 25°C); Clostridium autoethanogenum [Maddock 2015]
- 48 s-1 for acetone (mutant S199W, pH 7.5, 25°C); Clostridium autoethanogenum [Maddock 2015]
- 5.73 s-1 for NADH (with diacetyl as cosubstrate, at pH 10.0 and 45°C); Rhodococcus erythropolis [Yu 2015]
- 5.8 s-1 for (2R,3R)-butane-2,3-diol (enzyme DhaD, at pH 9.0 and 30°C); Klebsiella pneumoniae [Wang 2014]
- 50 s-1 for 2-butanone (mutant S199R, pH 7.5, 25°C); Clostridium autoethanogenum [Maddock 2015]
- 50 s-1 for NADPH (mutant S199A, pH 7.5, 25°C); Clostridium autoethanogenum [Maddock 2015]
- 51.4 s-1 for acetone (pH 7.5, 25°C); Clostridium autoethanogenum [Koepke 2014]
- 53.46 s-1 for glycolaldehyde (recombinant enzyme, pH 7.0, 30°C, with NADH, from strain Y); Saccharomyces cerevisiae [Kuang 2020]
- 55 s-1 for acetone (wild-type, pH 7.5, 25°C); Clostridium autoethanogenum [Maddock 2015]
- 56.57 s-1 for acetaldehyde (recombinant enzyme, pH 7.0, 30°C, with NADH, from strain Y); Saccharomyces cerevisiae [Kuang 2020]
- 6.11 s-1 for diacetyl (at pH 10.0 and 45°C); Rhodococcus erythropolis [Yu 2015]
- 60 s-1 for acetone (mutant S199A, pH 7.5, 25°C); Clostridium autoethanogenum [Maddock 2015]
- 62 s-1 for acetone (mutant S199G, pH 7.5, 25°C); Clostridium autoethanogenum [Maddock 2015]
- 66 s-1 for (R)-acetoin (mutant S199W, pH 7.5, 25°C); Clostridium autoethanogenum [Maddock 2015]
- 68 s-1 for NADPH (wild-type, pH 7.5, 25°C); Clostridium autoethanogenum [Maddock 2015]
- 7.39 s-1 for glycolaldehyde (recombinant enzyme, pH 7.0, 30°C, with NADH, from strain B); Saccharomyces cerevisiae [Kuang 2020]
- 89 s-1 for acetone (mutant S199R, pH 7.5, 25°C); Clostridium autoethanogenum [Maddock 2015]
- 9.38 s-1 for acetaldehyde (recombinant enzyme, pH 7.0, 30°C, with NADH, from strain B); Saccharomyces cerevisiae [Kuang 2020]
- 9.43 s-1 for glycolaldehyde (recombinant enzyme, pH 7.0, 30°C, with NADH, from strain B); Saccharomyces cerevisiae [Kuang 2020]
- 93 s-1 for acetaldehyde (pH 7.5, 25°C); Clostridium autoethanogenum [Koepke 2014]
- 95 s-1 for (R)-acetoin (mutant S199R, pH 7.5, 25°C); Clostridium autoethanogenum [Maddock 2015]
- 96.62 s-1 for acetaldehyde (recombinant enzyme, pH 7.0, 30°C, with NADH, from strain Y); Saccharomyces cerevisiae [Kuang 2020]

kcat/KM:
- 0.03 mM-1 s-1 for (2R,3R)-butane-2,3-diol (enzyme DhaD, at pH 9.0 and 30°C); Klebsiella pneumoniae [Wang 2014]
- 0.03 mM-1 s-1 for (2R,3R)-butane-2,3-diol (enzyme GldA, at pH 9.0 and 30°C); Klebsiella pneumoniae [Wang 2014]
- 0.033 mM-1 s-1 for (2R,3R)-2,3-butanediol (pH 7.5, 25°C); Clostridium autoethanogenum [Koepke 2014]
- 0.04 mM-1 s-1 for acetoin (cosubstrate NADPH, pH 7.0, temperature not specified in the publication); Escherichia coli [Liang 2017]
- 0.11 mM-1 s-1 for glycerol (enzyme DhaD, at pH 9.0 and 30°C); Klebsiella pneumoniae [Wang 2014]
- 0.13 mM-1 s-1 for meso-butane-2,3-diol (enzyme DhaD, at pH 9.0 and 30°C); Klebsiella pneumoniae [Wang 2014]
- 0.31 mM-1 s-1 for (3R,3S)-butane-2,3-diol (enzyme DhaD, at pH 9.0 and 30°C); Klebsiella pneumoniae [Wang 2014]
- 0.32 mM-1 s-1 for glycolaldehyde (recombinant enzyme, pH 7.0, 30°C, with NADH, from strain B); Saccharomyces cerevisiae [Kuang 2020]
- 0.35 mM-1 s-1 for (R)-acetoin (mutant S199W, pH 7.5, 25°C); Clostridium autoethanogenum [Maddock 2015]
- 0.4 mM-1 s-1 for acetoin (cosubstrate NADH, pH 7.0, temperature not specified in the publication); Escherichia coli [Liang 2017]
- 0.41 mM-1 s-1 for glycolaldehyde (recombinant enzyme, pH 7.0, 30°C, with NADH, from strain B); Saccharomyces cerevisiae [Kuang 2020]
- 0.48 mM-1 s-1 for (R)-acetoin (mutant S199G, pH 7.5, 25°C); Clostridium autoethanogenum [Maddock 2015]
- 0.9 mM-1 s-1 for (R)-acetoin (mutant S199C, pH 7.5, 25°C); Clostridium autoethanogenum [Maddock 2015]
- 0.9 mM-1 s-1 for (R,R)-butane-2,3-diol (at pH 10.5 and 30°C); Corynebacterium glutamicum [Rados 2016]
- 1.3 mM-1 s-1 for glycerol (enzyme GldA, at pH 9.0 and 30°C); Klebsiella pneumoniae [Wang 2014]
- 1.58 mM-1 s-1 for (R)-acetoin (at pH 7.0 and 30°C); Corynebacterium glutamicum [Rados 2016]
- 1.6 mM-1 s-1 for (R)-acetoin (wild-type, pH 7.5, 25°C); Clostridium autoethanogenum [Maddock 2015]
- 1.9 mM-1 s-1 for (R)-acetoin (mutant S199A, pH 7.5, 25°C); Clostridium autoethanogenum [Maddock 2015]
- 12.6 mM-1 s-1 for acetaldehyde (recombinant enzyme, pH 7.0, 30°C, with NADH, from strain Y); Saccharomyces cerevisiae [Kuang 2020]
- 14 mM-1 s-1 for acetaldehyde (recombinant enzyme, pH 7.0, 30°C, with NADH, from strain B); Saccharomyces cerevisiae [Kuang 2020]
- 15 mM-1 s-1 for 2-butanone (mutant S199C, pH 7.5, 25°C); Clostridium autoethanogenum [Maddock 2015]
- 15.43 mM-1 s-1 for acetaldehyde (recombinant enzyme, pH 7.0, 30°C, with NADH, from strain B); Saccharomyces cerevisiae [Kuang 2020]
- 17 mM-1 s-1 for 2-butanone (mutant S199G, pH 7.5, 25°C); Clostridium autoethanogenum [Maddock 2015]
- 17 mM-1 s-1 for acetaldehyde (pH 7.5, 25°C); Clostridium autoethanogenum [Koepke 2014]
- 187.5 mM-1 s-1 for (2S,3S)-butane-2,3-diol (at pH 10.5 and 30°C); Corynebacterium glutamicum [Rados 2016]
- 2 mM-1 s-1 for acetoin (pH 7.5, 25°C); Clostridium autoethanogenum [Koepke 2014]
- 2.41 mM-1 s-1 for glycolaldehyde (recombinant enzyme, pH 7.0, 30°C, with NADH, from strain Y); Saccharomyces cerevisiae [Kuang 2020]
- 2.51 mM-1 s-1 for (3R,3S)-butane-2,3-diol (enzyme GldA, at pH 9.0 and 30°C); Klebsiella pneumoniae [Wang 2014]
- 2.8 mM-1 s-1 for (R)-acetoin (mutant S199R, pH 7.5, 25°C); Clostridium autoethanogenum [Maddock 2015]
- 21 mM-1 s-1 for 2-butanone (wild-type, pH 7.5, 25°C); Clostridium autoethanogenum [Maddock 2015]
- 221.2 mM-1 s-1 for (2S)-acetoin (at pH 10.5 and 30°C); Corynebacterium glutamicum [Rados 2016]
- 24 mM-1 s-1 for acetone (mutant S199W, pH 7.5, 25°C); Clostridium autoethanogenum [Maddock 2015]
- 26 mM-1 s-1 for 2-butanone (mutant S199R, pH 7.5, 25°C); Clostridium autoethanogenum [Maddock 2015]
- 3.11 mM-1 s-1 for meso-butane-2,3-diol (enzyme GldA, at pH 9.0 and 30°C); Klebsiella pneumoniae [Wang 2014]
- 30 mM-1 s-1 for acetone (mutant S199C, pH 7.5, 25°C); Clostridium autoethanogenum [Maddock 2015]
- 38 mM-1 s-1 for Butanone (pH 7.5, 25°C); Clostridium autoethanogenum [Koepke 2014]
- 39 mM-1 s-1 for acetone (mutant S199G, pH 7.5, 25°C); Clostridium autoethanogenum [Maddock 2015]
- 39000 mM-1 s-1 for NADPH (wild-type, pH 7.5, 25°C); Clostridium autoethanogenum [Maddock 2015]
- 4.79 mM-1 s-1 for acetaldehyde (recombinant enzyme, pH 7.0, 30°C, with NADH, from strain Y); Saccharomyces cerevisiae [Kuang 2020]
- 5.7 mM-1 s-1 for glycolaldehyde (recombinant enzyme, pH 7.0, 30°C, with NADH, from strain Y); Saccharomyces cerevisiae [Kuang 2020]
- 55 mM-1 s-1 for acetone (wild-type, pH 7.5, 25°C); Clostridium autoethanogenum [Maddock 2015]
- 61 mM-1 s-1 for 2-butanone (mutant S199A, pH 7.5, 25°C); Clostridium autoethanogenum [Maddock 2015]
- 61.1 mM-1 s-1 for diacetyl (at pH 10.0 and 45°C); Rhodococcus erythropolis [Yu 2015]
- 67 mM-1 s-1 for acetone (mutant S199A, pH 7.5, 25°C); Clostridium autoethanogenum [Maddock 2015]
- 7.379 mM-1 s-1 for (2R,3R)-butane-2,3-diol (at pH 6.5 and 55°C); Rhodococcus erythropolis [Yu 2015]
- 7.8 mM-1 s-1 for 2-butanone (mutant S199W, pH 7.5, 25°C); Clostridium autoethanogenum [Maddock 2015]
- 71.63 mM-1 s-1 for NADH (with diacetyl as cosubstrate, at pH 10.0 and 45°C); Rhodococcus erythropolis [Yu 2015]
- 81 mM-1 s-1 for acetone (mutant S199R, pH 7.5, 25°C); Clostridium autoethanogenum [Maddock 2015]
- 86 mM-1 s-1 for acetone (pH 7.5, 25°C); Clostridium autoethanogenum [Koepke 2014]
- 890 mM-1 s-1 for NADPH (mutant S199R, pH 7.5, 25°C); Clostridium autoethanogenum [Maddock 2015]
- 8900 mM-1 s-1 for NADPH (mutant S199A, pH 7.5, 25°C); Clostridium autoethanogenum [Maddock 2015]
- 9.875 mM-1 s-1 for NAD+ (with (2R,3R)-butane-2,3-diol as cosubstrate, at pH 6.5 and 55°C); Rhodococcus erythropolis [Yu 2015]

Specific activity:
- effects of growth substrate on enzyme activity in vivo, overview; Enterococcus faecium, Enterococcus durans [Cabral 2007]
- 0.004 µmol/min/mg (with (2S,3s)-butane-2,3-diol as substrate, at pH 7.4 and 30°C); Bacillus licheniformis [Ge 2016]
- 0.005 µmol/min/mg (with pentane-1,2-diol as substrate, at pH 7.4 and 30°C); Bacillus licheniformis [Ge 2016]
- 0.007 µmol/min/mg (with butanone as substrate, at pH 7.4 and 30°C); Bacillus licheniformis [Ge 2016]
- 0.01 µmol/min/mg (with pentane-2,3-dione as substrate, at pH 7.4 and 30°C); Bacillus licheniformis [Ge 2016]
- 0.012 µmol/min/mg (with hexane-2,5-dione as substrate, at pH 7.4 and 30°C); Bacillus licheniformis [Ge 2016]
- 0.019 µmol/min/mg (with pentane-2,4-dione as substrate, at pH 7.4 and 30°C); Bacillus licheniformis [Ge 2016]
- 0.044 µmol/min/mg (with n-butyöaödehyde as substrate, at pH 7.4 and 30°C); Bacillus licheniformis [Ge 2016]
- 0.048 µmol/min/mg (with butane-1,2-diol as substrate, at pH 7.4 and 30°C); Bacillus licheniformis [Ge 2016]
- 0.084 µmol/min/mg (with diacetyl as substrate, at pH 7.4 and 30°C); Bacillus licheniformis [Ge 2016]
- 0.093 µmol/min/mg (with propane-1,2-diol as substrate, at pH 7.4 and 30°C); Bacillus licheniformis [Ge 2016]
- 0.1 µmol/min/mg (wild type enzyme, using 1 mM NADPH as cosubstrate); Saccharomyces cerevisiae [Ehsani 2009b]
- 0.155 µmol/min/mg (pH 7.4, 30°C, substrate propane-1,2-diol); Pseudomonas aeruginosa [Liu 2018]
- 0.21 µmol/min/mg; Paenibacillus polymyxa [Höhn-Bentz 1978]
- 0.24 µmol/min/mg (purified recombinant enzyme, pH 7.0, 30°C, substrates glycolaldehyde and NADPH); Saccharomyces cerevisiae [Kuang 2020]
- 0.257 µmol/min/mg (with 1-hydroxy-2-butanone as substrate, at pH 7.4 and 30°C); Bacillus licheniformis [Ge 2016]
- 0.331 µmol/min/mg (pH 7.4, 30°C, substrate 1-hydroxy-2-butanone); Pseudomonas aeruginosa [Liu 2018]
- 0.383 µmol/min/mg (pH 7.4, 30°C, substrate butane-1,2-diol); Pseudomonas aeruginosa [Liu 2018]
- 0.48 µmol/min/mg (purified recombinant enzyme, pH 7.0, 30°C, substrates formaldehyde and NADPH); Saccharomyces cerevisiae [Kuang 2020]
- 0.56 µmol/min/mg; Paracoccus denitrificans [Nokhal 1986]
- 0.6 µmol/min/mg; Gluconobacter oxydans [Höhn-Bentz 1978]
- 0.732 µmol/min/mg (with 1,3-dihydroxyacetone as substrate, at pH 7.4 and 30°C); Bacillus licheniformis [Ge 2016]
- 0.76 µmol/min/mg (purified recombinant enzyme, pH 7.0, 30°C, substrates formaldehyde and NADPH); Saccharomyces cerevisiae [Kuang 2020]
- 0.82 µmol/min/mg (purified recombinant enzyme, pH 7.0, 30°C, substrates furfural and NADPH); Saccharomyces cerevisiae [Kuang 2020]
- 1.056 µmol/min/mg (with (2R,3R)-butane-2,3-diol as substrate, at pH 7.4 and 30°C); Bacillus licheniformis [Ge 2016]
- 1.16 µmol/min/mg (purified recombinant enzyme, pH 7.0, 30°C, substrates hexaldehyde and NADH); Saccharomyces cerevisiae [Kuang 2020]
- 1.179 µmol/min/mg (pH 7.4, 30°C, substrate (2R,3S)-butane-2,3-diol); Pseudomonas aeruginosa [Liu 2018]
- 1.193 µmol/min/mg (with (R)-acetoin as substrate, at pH 7.4 and 30°C); Bacillus licheniformis [Ge 2016]
- 1.3 µmol/min/mg (purified recombinant enzyme, pH 7.0, 30°C, substrates formaldehyde and NADH); Saccharomyces cerevisiae [Kuang 2020]
- 1.346 µmol/min/mg (pH 7.4, 30°C, substrate 2,3-pentanedione); Pseudomonas aeruginosa [Liu 2018]
- 1.538 µmol/min/mg (pH 7.4, 30°C, substrate (2R,3R)-butane-2,3-diol); Pseudomonas aeruginosa [Liu 2018]
- 1.71 µmol/min/mg (purified recombinant enzyme, pH 7.0, 30°C, substrates formaldehyde and NADH); Saccharomyces cerevisiae [Kuang 2020]
- 1.94 µmol/min/mg (purified recombinant enzyme, pH 7.0, 30°C, substrates propionaldehyde and NADH); Saccharomyces cerevisiae [Kuang 2020]
- 1.949 µmol/min/mg (pH 7.4, 30°C, substrate rac acetoin); Pseudomonas aeruginosa [Liu 2018]
- 10.2 µmol/min/mg (purified recombinant enzyme, pH 7.0, 30°C, substrates glycolaldehyde and NADH); Saccharomyces cerevisiae [Kuang 2020]
- 10.48 µmol/min/mg (crude enzyme, with substrate (3S/3R)-acetoin and NADH at room temperature, pH 8.0, 22°C); Serratia marcescens [Zhang 2014]
- 117.95 µmol/min/mg (purified recombinant enzyme, pH 7.0, 30°C, substrates acetaldehyde and NADH); Saccharomyces cerevisiae [Kuang 2020]
- 13.7 µmol/min/mg (mutant enzyme E221S, using 1 mM NADPH as cosubstrate); Saccharomyces cerevisiae [Ehsani 2009b]
- 2.154 µmol/min/mg (pH 7.4, 30°C, substrate diacetyl); Pseudomonas aeruginosa [Liu 2018]
- 2.47 µmol/min/mg (purified recombinant enzyme, pH 7.0, 30°C, substrates hexaldehyde and NADH); Saccharomyces cerevisiae [Kuang 2020]
- 2.72 µmol/min/mg (purified recombinant enzyme, pH 7.0, 30°C, substrates acetaldehyde and NADPH); Saccharomyces cerevisiae [Kuang 2020]
- 2.74 µmol/min/mg (purified recombinant enzyme, pH 7.0, 30°C, substrates furfural and NADH); Saccharomyces cerevisiae [Kuang 2020]
- 20.75 µmol/min/mg (purified enzyme, with substrate (3S/3R)-acetoin and NADH at room temperature, pH 8.0, 22°C); Serratia marcescens [Zhang 2014]
- 270 µmol/min/mg; Klebsiella aerogenes [Carballo 1991]
- 3.44 µmol/min/mg (purified recombinant enzyme, pH 7.0, 30°C, substrates acetaldehyde and NADPH); Saccharomyces cerevisiae [Kuang 2020]
- 35.55 µmol/min/mg (diacetyl, enzyme 2); Lactococcus lactis [Crow 1990]
- 35.6 µmol/min/mg (diacetyl, enzyme 1); Lactococcus lactis [Crow 1990]
- 4.1 µmol/min/mg (mutant enzyme E221S, using 1 mM NADH as cosubstrate); Saccharomyces cerevisiae [Ehsani 2009b]
- 4.65 µmol/min/mg (purified native enzyme, pH 7.0, 30°C); Paenibacillus polymyxa [Gao 2013]
- 4.8 µmol/min/mg (mutant enzyme E221S/I222R, using 1 mM NADH as cosubstrate); Saccharomyces cerevisiae [Ehsani 2009b]
- 4.95 µmol/min/mg (purified recombinant enzyme, pH 7.0, 30°C, substrates furfural and NADH); Saccharomyces cerevisiae [Kuang 2020]
- 5.1 µmol/min/mg (acetoin, enzyme 1); Lactococcus lactis [Crow 1990]
- 54.7 µmol/min/mg (mutant enzyme E221S/I222R, using 1 mM NADPH as cosubstrate); Saccharomyces cerevisiae [Ehsani 2009b]
- 6.1 µmol/min/mg (mutant enzyme E221S/I222R/A223S, using 1 mM NADH as cosubstrate); Saccharomyces cerevisiae [Ehsani 2009b]
- 6.27 µmol/min/mg (purified recombinant enzyme, pH 7.0, 30°C, substrates glycolaldehyde and NADH); Saccharomyces cerevisiae [Kuang 2020]
- 7.55 µmol/min/mg (acetoin, enzyme 2); Lactococcus lactis [Crow 1990]
- 78.58 µmol/min/mg (purified recombinant enzyme, pH 7.0, 30°C, substrates acetaldehyde and NADH); Saccharomyces cerevisiae [Kuang 2020]
- 92 µmol/min/mg (wild type enzyme, using 1 mM NADH as cosubstrate); Saccharomyces cerevisiae [Ehsani 2009b]
- 93.2 µmol/min/mg (mutant enzyme E221S/I222R/A223S, using 1 mM NADPH as cosubstrate); Saccharomyces cerevisiae [Ehsani 2009b]
- 968 µmol/min/mg; Saccharomyces cerevisiae [Gonzalez 2000]

Function:
- evolution (enzyme BtBDH contains a GroES-like domain at the N terminus and a NAD(P)-binding domain at the C-terminus. Phylogenetic tree analysis reveals that BtBDH is a member ofthe (2R,3R)-2,3-BDH group. BtBDH has the typical (2R,3R)-2,3-butanediol dehydrogenase properties and belongs to the MDR superfamily. According to previous reports, (2R,3R)-2,3-BDH generally belongs to the MDR family, while meso-2,3-BDH is commonly clustered in the SDR (short chain dehydrogenase/reductase) family); Bacillus thuringiensis serovar kurstaki [Gong 2019]
- evolution (the (2R,3R)-2,3-butanediol dehydrogenase belongs to the mostly zinc-containing medium-chain dehydrogenase/reductase superfamily and not to the short-chain dehydrogenase/reductase superfamily, to which meso- and (2S,3S)-2,3-butanediol dehydrogenases belong, phylogenetic analysis. The enzyme contains two hydrophobic residues forming the binding site for cofactor NAD(P), Phe138 and Leu141 (numbers refer to R,R-BDH of Saccharomyces cerevisiae)); Paenibacillus polymyxa [Yu 2011]
- evolution (the R-selective 2,3-butanediol dehydrogenase from Bacillus clausii strain DSM 8716 (BcBDH) belongs to the metal-dependent medium chain dehydrogenases/reductases family (MDR)); Alkalihalobacillus clausii [Muschallik 2020]
- evolution (the Serratia marcescens enzyme belongs to the type III Fe-ADH superfamily, three consecutive glycine residues belong to a 14-amino acid residue motif (GDK motif) as the coenzyme NAD(H) binding site, and three conserved histidine residues belong to a 16-residue segment that is homologous to the 15-residue stretch as the binding site of metal); Serratia marcescens [Zhang 2014]
- evolution (the enzyme has homology to the medium-chain dehydrogenases/reductases with preference for secondary alcohols, phylogenetic analysis); Mycolicibacterium smegmatis, Mycolicibacterium vanbaalenii, Mycolicibacterium gilvum, Mycobacterium sp. [Takeda 2011]
- evolution (two (2R,3R)-2,3-butanediol dehydrogenases (BDHs) from industrial (denoted Y)/laboratory (denoted B) strains of Saccharomyces cerevisiae, Bdh1p(Y)/Bdh1p(B) and Bdh2p(Y)/Bdh2p(B), are members of the PDH subfamily with an NAD(P)H binding domain and a catalytic zinc binding domain, and exhibit reductive activities towards lignocellulosic aldehyde inhibitors, such as acetaldehyde, glycolaldehyde, and furfural); Saccharomyces cerevisiae [Kuang 2020]
- malfunction (deletion of bdhA gene successfully blocks the reversible transformation between acetoin and 2,3-butanediol and eliminates the effect of dissolved oxygen on the transformation); Bacillus subtilis [Zhang 2017]
- malfunction (the amount of (2R,3R)-2,3-BD is highly reduced in a DELTAacoR mutant lacking the regulatory protein AcoR. The loss of locus pa4153, encoding (2R,3R)-2,3-BDH, has no effect on the ability of this strain to grow in (2S,3S)-2,3-BD but completely impairs its ability to utilize (2R,3R)-2,3-BD and meso-2,3-BD. The complementation of the pa4153 mutant strain with its gene successfully restores the growth ability. The DELTApa4153 PAO1 strain can grow in racemic acetoin, indicating that (2R,3R)-2,3-BDH contributes to 2,3-BD utilization by converting 2,3-BD into acetoin); Pseudomonas aeruginosa [Liu 2018]
- metabolism (BDH2 is a gene adjacent to BDH1, and these genes are regulated reciprocally. BDH2 is only responsible for converting diacetyl into acetoin, but not for the metabolic pathway of acetoin to 2,3-butanediol in Saccharomyces uvarum); Saccharomyces uvarum [Li 2017]
- metabolism (overview of 2,3-BDL biosynthesis pathway and byproducts in microaerobic conditions of Paenibacillus polymyxa strain DSM 365 starting from sucrose as a substrate); Paenibacillus polymyxa [Schilling 2020]
- metabolism (the proposed pathway from glucose to 2,3-butanediol in Paenibacillus brasilensis involves the enzyme, overview); Paenibacillus brasilensis [Dias 2018]
- physiological function (22,3-butanediol (2,3-BD) exists in three stereoisomeric forms: (2R,3R)-2,3-BD, meso-2,3-BD and (2S,3S)-2,3-BD. All three stereoisomers are transformed into acetoin by (2R,3R)-2,3-butanediol dehydrogenase (BDH) or (2S,3S)-2,3-BDH. Acetoin is cleaved to form acetyl-CoA and acetaldehyde by acetoin dehydrogenase enzyme system (AoDH ES). Genes encoding (2R,3R)-2,3-BDH, (2S,3S)-2,3-BDH and the E1 and E2 components of AoDH ES are identified as part of a 2,3-BD utilization operon. In addition, the regulatory protein AcoR promotes the expression of this operon using acetaldehyde, a cleavage product of acetoin, as its direct effector. Proposed model for 2,3-BD utilization in Pseudomonas aeruginosa strain PAO1 in downstream catabolic pathways, overview. Genes pa4148, pa4149, pa4150, pa4151, pa4152 and pa4153 comprise an operon responsible for 2,3-BD utilization, mutational analysis. Acetaldehyde is the direct inducer of the 2,3-BD utilization operon); Pseudomonas aeruginosa [Liu 2018]
- physiological function (Paenibacillus brasilensis produces 2,3-butanediol (2,3-BDO). And although the gene encoding (S,S)-2,3-butanediol dehydrogenase (EC 1.1.1.76) is found in the genome of Paenibacillus brasilensis strain PB24, only R,R-2,3-butanediol ((R,R)-2,3-butanediol dehydrogenase, EC 1.1.1.4) and meso-2,3-butanediol are detected by gas chromatography under the growth conditions tested. The enzyme is multifunctional as R,R-2,3-butanediol dehydrogenase/meso-2,3-butanediol dehydrogenase/diacetyl reductase); Paenibacillus brasilensis [Dias 2018]
- physiological function (acetoin and 2,3-butanediol can be transformed into each other by 2,3-butanediol dehydrogenase (BDH) using NADH/NAD+ as coenzyme. The main 2,3-butanediol production of strain BS168D is meso-2,3-butanediol and the bdhA gene is only responsible for (2R,3R)-2,3-butanediol synthesis. Oxygen supply in the culture of Bacillus subtilis has an important impact on the product yield, productivity and 2,3-butanediol formation in acetoin fermentation. In general, high oxygen supply favours acetoin formation and decrease 2,3-butanediol final yield); Bacillus subtilis [Zhang 2017]
- physiological function (deletion of BDH1 results in an accumulation of acetoin and a diminution of 2,3-butanediol in two Saccharomyces cerevisiae strains under two different growth conditions); Saccharomyces cerevisiae [Gonzalez 2010]
- physiological function (glycerol/1,2-propanediol dehydrogenase GldA is the major enzyme responsible for the acetoin reducing activity observed in Escherichia coli); Escherichia coli [Liang 2017]
- physiological function (the enzyme is involved in formation of diacetyl in wine); Saccharomyces uvarum [Li 2017]

Expression:
- BDH2 is a gene adjacent to BDH1, and these genes are regulated reciprocally; Saccharomyces uvarum [Li 2017]
- up-regulated (expression is induced upon glucose depletion); Saccharomyces cerevisiae [Gonzalez 2010]
- up-regulated (the enzyme gene dhaD is highly induced by glycerol); Klebsiella pneumoniae [Wang 2014]

Source tissue:
- cultivation of wild-type and mutant strains at pH 7.0, 37°C; Bacillus subtilis [Zhang 2017]
- highest 2,3-butanediol (BDO) production rate and yield are achieved in fed-batch cultivation; Bacillus amyloliquefaciens [Yamada 2017]
- the strain is grown on citrate as sole energy source or in additional presence of glucose or lactose, glucose is preferred as energy source; Enterococcus faecium, Enterococcus durans [Cabral 2007]
- cell culture; Paenibacillus polymyxa [Gao 2013]

References:
[Nokhal 1986] Nokhal, T.H.; Schlegel, H.G. Fermentation enzymes in strains of Paracoccus denitrificans (1986), Arch. Microbiol., 145, 197-201.
[Höhn-Bentz 1978] Höhn-Bentz, H.; Radler, F. Bacterial 2,3-butanediol dehydrogenases (1978), Arch. Microbiol., 116, 197-203.
[Crow 1990] Crow, V.L. Properties of 2,3-butanediol dehydrogenase from Lactococcus lactis subsp. lactis in relation to citrate fermentation (1990), Appl. Environ. Microbiol., 56, 1656-1665.
[Carballo 1991] Carballo, J.; Martin, R.; Bernardo, A.; Gonzalez, J. Purification, characterization and some properties of diacetyl(acetoin) reductase from Enterobacter aerogenes (1991), Eur. J. Biochem., 198, 327-332.
[Gonzalez 2000] Gonzalez, E.; Fernandez, M.R.; Larroy, C.; Sola, L.; Pericas, M.A.; Pares, X.; Biosca, J.A. Characterization of a (2R,3R)-2,3-butaendiol dehydrogenase as the Saccharomyces cerevisiae YAL060W gene product (2000), J. Biol. Chem., 275, 35876-35885.
[Cabral 2007] Cabral, M.E.; Abeijon Mukdsi, M.C.; Medina de Figueroa, R.B.; Gonzalez, S.N. Citrate metabolism by Enterococcus faecium and Enterococcus durans isolated from goats and ewes milk: influence of glucose and lactose (2007), Can. J. Microbiol., 53, 607-615.
[Ehsani 2009b] Ehsani, M.; Fernandez, M.R.; Biosca, J.A.; Dequin, S. Reversal of coenzyme specificity of 2,3-butanediol dehydrogenase from Saccharomyces cerevisae and in vivo functional analysis (2009), Biotechnol. Bioeng., 104, 381-389.
[Gonzalez 2010] Gonzalez, E.; Fernandez, M.R.; Marco, D.; Calam, E.; Sumoy, L.; Pares, X.; Dequin, S.; Biosca, J.A. Role of Saccharomyces cerevisiae oxidoreductases Bdh1p and Ara1p in the metabolism of acetoin and 2,3-butanediol (2010), Appl. Environ. Microbiol., 76, 670-679.
[Yu 2011] Yu, B.; Sun, J.; Bommareddy, R.R.; Song, L.; Zeng, A.P. Novel (2R,3R)-2,3-butanediol dehydrogenase from potential industrial strain Paenibacillus polymyxa ATCC 12321 (2011), Appl. Environ. Microbiol., 77, 4230-4233.
[Takeda 2011] Takeda, M.; Muranushi, T.; Inagaki, S.; Nakao, T.; Motomatsu, S.; Suzuki, I.; Koizumi, J. Identification and characterization of a mycobacterial (2R,3R)-2,3-butanediol dehydrogenase (2011), Biosci. Biotechnol. Biochem., 75, 2384-2389.
[Gao 2013] Gao, J.; Yang, H.H.; Feng, X.H.; Li, S.; Xu, H. A 2,3-butanediol dehydrogenase from Paenibacillus polymyxa ZJ-9 for mainly producing R,R-2,3-butanediol: purification, characterization and cloning (2013), J. Basic Microbiol., 53, 733-741.
[Koepke 2014] Koepke, M.; Gerth, M.L.; Maddock, D.J.; Mueller, A.P.; Liew, F.; Simpson, S.D.; Patrick, W.M. Reconstruction of an acetogenic 2,3-butanediol pathway involving a novel NADPH-dependent primary-secondary alcohol dehydrogenase (2014), Appl. Environ. Microbiol., 80, 3394-3403.
[Rados 2016] Rados, D.; Turner, D.L.; Catarino, T.; Hoffart, E.; Neves, A.R.; Eikmanns, B.J.; Blombach, B.; Santos, H. Stereospecificity of Corynebacterium glutamicum 2,3-butanediol dehydrogenase and implications for the stereochemical purity of bioproduced 2,3-butanediol (2016), Appl. Microbiol. Biotechnol., 100, 10573-10583.
[Ge 2016] Ge, Y.; Li, K.; Li, L.; Gao, C.; Zhang, L.; Ma, C.; Xu, P. Contracted but effective: Production of enantiopure 2,3-butanediol by thermophilic and GRAS: Bacillus licheniformis (2016), Green Chem., 18, 4693-4703.
[Wang 2014] Wang, Y.; Tao, F.; Xu, P. Glycerol dehydrogenase plays a dual role in glycerol metabolism and 2,3-butanediol formation in Klebsiella pneumoniae (2014), J. Biol. Chem., 289, 6080-6090.
[Yu 2015] Yu, M.; Huang, M.; Song, Q.; Shao, J.; Ying, X. Characterization of a (2R,3R)-2,3-butanediol dehydrogenase from Rhodococcus erythropolis WZ010 (2015), Molecules, 20, 7156-7173.
[Maddock 2015] Maddock, D.J.; Patrick, W.M.; Gerth, M.L. Substitutions at the cofactor phosphate-binding site of a clostridial alcohol dehydrogenase lead to unexpected changes in substrate specificity (2015), Protein Eng. Des. Sel., 28, 251-258.
[Zhang 2014] Zhang, L.; Xu, Q.; Peng, X.; Xu, B.; Wu, Y.; Yang, Y.; Sun, S.; Hu, K.; Shen, Y. Cloning, expression and characterization of glycerol dehydrogenase involved in 2,3-butanediol formation in Serratia marcescens H30 (2014), J. Ind. Microbiol. Biotechnol., 41, 1319-1327.
[Liang 2017] Liang, K.; Shen, C.R. Selection of an endogenous 2,3-butanediol pathway in Escherichia coli by fermentative redox balance (2017), Metab. Eng., 39, 181-191.
[Liu 2018] Liu, Q.; Liu, Y.; Kang, Z.; Xiao, D.; Gao, C.; Xu, P.; Ma, C. 2,3-Butanediol catabolism in Pseudomonas aeruginosa PAO1 (2018), Environ. Microbiol., 20, 3927-3940 .
[Dias 2018] Dias, B.D.C.; Lima, M.E.D.N.V.; Vollu, R.E.; da Mota, F.F.; da Silva, A.J.R.; de Castro, A.M.; Freire, D.M.G.; Seldin, L. 2,3-Butanediol production by the non-pathogenic bacterium Paenibacillus brasilensis (2018), Appl. Microbiol. Biotechnol., 102, 8773-8782 .
[Kuang 2020] Kuang, X.; Ouyang, Y.; Guo, Y.; Li, Q.; Wang, H.; Abrha, G.T.; Ayepa, E.; Gu, Y.; Li, X.; Chen, Q.; Ma, M. New insights into two yeast BDHs from the PDH subfamily as aldehyde reductases in context of detoxification of lignocellulosic aldehyde inhibitors (2020), Appl. Microbiol. Biotechnol., 104, 6679-6692 .
[Gong 2019] Gong, F.; Liu, Q.; Tan, H.; Li, T.; Tan, C.; Yin, H. Cloning, expression and characterization of a novel (2R,3R) -2,3-butanediol dehydrogenase from Bacillus thuringiensis (2019), Biocatal. Agricult. Biotechnol., 22, 10137 .
[Yamada 2017] Yamada, R.; Wakita, K.; Mitsui, R.; Nishikawa, R.; Ogino, H. Efficient production of 2,3-butanediol by recombinant Saccharomyces cerevisiae through modulation of gene expression by cocktail delta-integration (2017), Biores. Technol., 245, 1558-1566 .
[Li 2017] Li, P.; Guo, X.; Shi, T.; Hu, Z.; Chen, Y.; Du, L.; Xiao, D. Reducing diacetyl production of wine by overexpressing BDH1 and BDH2 in Saccharomyces uvarum (2017), J. Ind. Microbiol. Biotechnol., 44, 1541-1550 .
[Schilling 2020] Schilling, C.; Ciccone, R.; Sieber, V.; Schmid, J. Engineering of the 2,3-butanediol pathway of Paenibacillus polymyxa DSM 365 (2020), Metab. Eng., 61, 381-388 .
[Zhang 2017] Zhang, J.; Zhao, X.; Zhang, J.; Zhao, C.; Liu, J.; Tian, Y.; Yang, L. Effect of deletion of 2,3-butanediol dehydrogenase gene (bdhA) on acetoin production of Bacillus subtilis (2017), Prep. Biochem. Biotechnol., 47, 761-767 .
[Muschallik 2020] Muschallik, L.; Molinnus, D.; Jablonski, M.; Kipp, C.; Bongaerts, J.; Pohl, M.; Wagner, T.; Schoening, M.; Selmer, T.; Siegert, P. Synthesis of alpha-hydroxy ketones and vicinal (R,R)-diols by Bacillus clausii DSM 8716T butanediol dehydrogenase (2020), RSC Adv., 10, 12206-12216 .